Pentose and glucuronate interconversions in Homo sapiens
Subsystem of Human-GEM, a genome-scale metabolic model of Homo sapiens. It holds 16 reactions and 10 genes.

reaction | equation | compartment | EC | gene rule | PMID
xylitol:NADP+ oxidoreductase | D-xylose + H+ + NADPH <=> NADP+ + xylitol | cytosol | 1.1.1.21 | AKR1B1 | -
xylitol:NAD oxidoreductase | NAD+ + xylitol => H+ + L-xylulose + NADH | cytosol | 1.1.1.15 | - | 13373783
Xylitol:NADP+ 4-oxidoreductase (L-xylulose-forming) | H+ + L-xylulose + NADPH => NADP+ + xylitol | cytosol | 1.1.1.10 | DCXR | 28341, 4397414, 6821187
xylitol:NAD+ 2-oxidoreductase (D-xylulose-forming) | NAD+ + xylitol => D-xylulose + H+ + NADH | cytosol | 1.1.1.9 | SORD | -
ATP:D-xylulose 5-phosphotransferase | ADP + D-xylulose-5-phosphate + H+ <=> ATP + D-xylulose | cytosol | 2.7.1.17 | XYLB | -
L-arabinitol:NAD+ 4-oxidoreductase (L-xylulose-forming) | H+ + L-xylulose + NADH <=> L-arabitol + NAD+ | cytosol | - | - | -
3-Dehydro-L-gulonate carboxy-lyase | 3-dehydro-L-gulonate + H+ <=> CO2 + L-xylulose | cytosol | - | - | -
D-xylose:NADP+ 1-oxidoreductase | D-xylose + NADP+ => D-xylonolactone + H+ + NADPH | cytosol | 1.1.1.179 | DHDH | -
L-Arabitol:NADP+ 1-oxidoreductase | H+ + L-arabinose + NADPH => L-arabitol + NADP+ | cytosol | 1.1.1.21, 1.1.1.2 | AKR7A2 or AKR1B1 or AKR1A1 | -
L-gulonate:NADP+ 6-oxidoreductase | glucuronate + H+ + NADPH <=> L-gulonate + NADP+ | endoplasmic reticulum | 1.1.1.19, 1.1.1.2 | AKR1A1 | -
L-Gulonate:NAD+ 3-oxidoreductase | 3-dehydro-L-gulonate + H+ + NADH <=> L-gulonate + NAD+ | cytosol | 1.1.1.45 | CRYL1 | -
L-gulonate:NADP+ 6-oxidoreductase | glucuronate + H+ + NADPH <=> L-gulonate + NADP+ | cytosol | 1.1.1.2, 1.1.1.19 | AKR1A1 | 1748675
ATP:D-ribulose 5-phosphotransferase | ATP + D-ribulose => ADP + H+ + ribulose-5-phosphate | cytosol | 2.7.1.47 | FGGY | -
ALG5 dolichyl-phosphate beta-glucosyltransferase (UDP-glucuronate) | H2O + UDP-glucuronate => D-glucuronate 1-phosphate + 2 H+ + UMP | cytosol | 2.4.1.117 | ALG5 | -
D-glucuronate 1-phosphate hydrolysis | D-glucuronate 1-phosphate + H2O => glucuronate + Pi | cytosol | - | - | -
UDP-glucuronate glucuronohydrolase | H2O + UDP-glucuronate => glucuronate + H+ + UDP | cytosol | 4.1.1.35 | - | -